usher CupB3 probable fimbrial biogenesis usher protein (cupB3, PA4084); also called htrE

Organism: Pseudomonas aeruginosa PAO1
Location: Outer Membrane
General function: transport
Specific function: transporter activity, protein binding